Drug group: Valproic acid
KEGG drug group DG00849

Class
Cardiovascular agent
DG01575  Calcium channel blocker
DG01573  Calcium channel T type blocker
Neuropsychiatric agent
DG03199  Antiepileptic agent
DG02035  Fatty acid antiepileptic

Members
D00399  Valproic acid (USP)  <US>
D00304  Divalproex sodium (USP); Valproate semisodium (INN)  <US>
D00710  Valproate sodium (USAN); Sodium valproate (JP19)  <JP/US>
D08667  Calcium valproate

Comment
ATC code: N03AG01
